Pathway: LPS lipid A biosynthesis
Organism: Streptococcus pneumoniae serotype 19F (strain G54)

Class: Bacterial outer membrane biogenesis

Member: Bifunctional protein GlmU, gene glmU (SPG_0913), UniProt B5E4A8, EC 2.7.7.23, 2.3.1.157
  alpha-D-glucosamine 1-phosphate + acetyl-CoA = N-acetyl-alpha-D-glucosamine 1-phosphate + CoA + H(+) [RHEA:13725]
  N-acetyl-alpha-D-glucosamine 1-phosphate + UTP + H(+) = UDP-N-acetyl-alpha-D-glucosamine + diphosphate [RHEA:13509]
  Cofactors: Mg(2+)
  Location: Cytoplasm
  Function: Catalyzes the last two sequential reactions in the de novo biosynthetic pathway for UDP-N-acetylglucosamine (UDP-GlcNAc). The C-terminal domain catalyzes the transfer of acetyl group from acetyl coenzyme A to glucosamine-1-phosphate (GlcN-1-P) to produce N-acetylglucosamine-1-phosphate (GlcNAc-1-P), which is converted into UDP-GlcNAc by the transfer of uridine 5-monophosphate (from uridine 5-triphosphate), a reaction catalyzed by the N-terminal domain.
  Evidence for the pathway: by sequence model
